CCBP2: innate immunity interactions
Curated in InnateDB. Organism: Homo sapiens.

CCBP2 interacts with CCL11 (physical association). competition binding, ovary cell line, PMID 9405404
CCBP2 interacts with CCL13 (physical association). competition binding, ovary cell line, PMID 9405404
CCBP2 interacts with CCL2 (physical association). competition binding, ovary cell line, PMID 9405404
CCBP2 interacts with CCL7 (physical association). competition binding, ovary cell line, PMID 9405404
CCBP2 interacts with CCL8 (physical association). competition binding, ovary cell line, PMID 9405404
CCBP2 interacts with Ccl11 (physical association). competition binding, ovary cell line, PMID 9405404
CCBP2 interacts with Ccl12 (physical association). competition binding, ovary cell line, PMID 9405404
CCBP2 interacts with Ccl2 (physical association; Ccl2 dna). competition binding, ovary cell line, PMID 9405404
CCBP2 interacts with Ccl3 (physical association). competition binding, ovary cell line, PMID 9405404
CCBP2 interacts with Ccl4 (physical association). competition binding, ovary cell line, PMID 9405404
CCL14 interacts with CCBP2 (physical association). competition binding, ovary cell line, PMID 9405404
CCL3 interacts with CCBP2 (physical association). competition binding, ovary cell line, PMID 9405404
CCL4 interacts with CCBP2 (physical association). competition binding, ovary cell line, PMID 9405404
CCL5 interacts with CCBP2 (physical association). competition binding, ovary cell line, PMID 9405404